Relations of Homo sapiens HDC in HumanCyc, through Pathway Commons
These relations were computed from reaction records, so a cited paper may support only one of the underlying steps.

HDC catalyses a step that follows the step catalysed by SLC38A5 [PMID 10823827, 12845534, 14466899, 18195088, 22767596].
HDC catalyses a step that precedes the step catalysed by AOC1 [PMID 8144586, 8920635, 9653080, 10344773, 14466899, 15035803 and 1 more]; HNMT [PMID 1425659, 7943261, 8145732, 11566133, 14466899, 18154359 and 1 more].